6-phospho-beta-galactosidase
Rhea reaction RHEA:24568

Enzyme classification: EC 3.2.1.85, 6-phospho-beta-galactosidase
Equation: a 6-phospho-beta-D-galactoside + H2O = D-galactose 6-phosphate + an alcohol
Left side:
- a 6-phospho-beta-D-galactoside [6-phospho-β-D-galactoside(2−)]: CHEBI:58534; formula C6H10O9PR, charge -2; SMILES [1*]O[C@@H]1O[C@H](COP(=O)([O-])[O-])[C@H](O)[C@H](O)[C@H]1O
- H2O [water]: CHEBI:15377; formula H2O, charge 0; SMILES O
Right side:
- D-galactose 6-phosphate [D-galactopyranose 6-phosphate(2−)]: CHEBI:91004; formula C6H11O9P, charge -2; SMILES O=P([O-])([O-])OC[C@H]1OC(O)[C@H](O)[C@@H](O)[C@H]1O
- an alcohol [alcohol]: CHEBI:30879; formula HOR, charge 0; SMILES *O
Reaction SMILES (left to right): [1*]O[C@@H]1O[C@H](COP(=O)([O-])[O-])[C@H](O)[C@H](O)[C@H]1O.[H]O[H]>>O=P([O-])([O-])OC[C@H]1OC(O)[C@H](O)[C@@H](O)[C@H]1O.*O
Status: approved, chemically balanced.
Gene Ontology function: GO:0033920 6-phospho-beta-galactosidase activity
Cross-references: MetaCyc 6-PHOSPHO-BETA-GALACTOSIDASE-RXN; KEGG R03255
General form of 1 reaction(s):
- lactose 6-phosphate + H2O = D-galactose 6-phosphate + beta-D-glucose (RHEA:42404)

Enzymes curated in Swiss-Prot (49 proteins, 47 organisms):
- Leptotrichia buccalis (strain ATCC 14201 / DSM 1135 / JCM 12969 / NCTC 10249 / C-1013-b): lacG, 6-phospho-beta-galactosidase (C7N8L9; experimental; PMID:12351228)
- Clostridium acetobutylicum (strain ATCC 824 / DSM 792 / JCM 1419 / IAM 19013 / LMG 5710 / NBRC 13948 / NRRL B-527 / VKM B-1787 / 2291 / W): lacG, 6-phospho-beta-galactosidase (Q97EZ2; by sequence model)
- Lacticaseibacillus casei (Lactobacillus casei): lacG, 6-phospho-beta-galactosidase (P14696; by sequence model)
- Lacticaseibacillus casei (strain BL23) (Lactobacillus casei): lacG, 6-phospho-beta-galactosidase (B3W7I3; by sequence model)
- Lacticaseibacillus rhamnosus (Lactobacillus rhamnosus): lacG, 6-phospho-beta-galactosidase (Q29ZJ1; by sequence model)
- Lactobacillus acidophilus: lacG, 6-phospho-beta-galactosidase (P50977; by sequence model)
- Lactococcus lactis subsp. lactis (Streptococcus lactis): lacG, 6-phospho-beta-galactosidase (P11546; by sequence model)
- Staphylococcus aureus: lacG, 6-phospho-beta-galactosidase (P11175; by sequence model)
- Staphylococcus aureus (strain COL): lacG, 6-phospho-beta-galactosidase (Q5HE16; by sequence model)
- Staphylococcus aureus (strain JH1): lacG, 6-phospho-beta-galactosidase (A6U3R9; by sequence model)
- Staphylococcus aureus (strain JH9): lacG, 6-phospho-beta-galactosidase (A5IUX8; by sequence model)
- Staphylococcus aureus (strain MRSA252): lacG, 6-phospho-beta-galactosidase (Q6GEP0; by sequence model)
- Staphylococcus aureus (strain MSSA476): lacG, 6-phospho-beta-galactosidase (Q6G7C5; by sequence model)
- Staphylococcus aureus (strain MW2): lacG, 6-phospho-beta-galactosidase (P67769; by sequence model)
- Staphylococcus aureus (strain Mu3 / ATCC 700698): lacG, 6-phospho-beta-galactosidase (A7X569; by sequence model)
- Staphylococcus aureus (strain Mu50 / ATCC 700699): lacG, 6-phospho-beta-galactosidase (P67767; by sequence model)
- Staphylococcus aureus (strain N315): lacG, 6-phospho-beta-galactosidase (P67768; by sequence model)
- Staphylococcus aureus (strain NCTC 8325 / PS 47): lacG, 6-phospho-beta-galactosidase (Q2G2D5; by sequence model)
- Staphylococcus aureus (strain Newman): lacG, 6-phospho-beta-galactosidase (A6QJ33; by sequence model)
- Staphylococcus aureus (strain USA300 / TCH1516): lacG, 6-phospho-beta-galactosidase (A8YYF6; by sequence model)
- Staphylococcus aureus (strain USA300): lacG, 6-phospho-beta-galactosidase (Q2FEU3; by sequence model)
- Staphylococcus aureus (strain bovine RF122 / ET3-1): lacG, 6-phospho-beta-galactosidase (Q2YYJ9; by sequence model)
- Staphylococcus epidermidis (strain ATCC 12228 / FDA PCI 1200): lacG, 6-phospho-beta-galactosidase (Q8CNF8; by sequence model)
- Staphylococcus epidermidis (strain ATCC 35984 / DSM 28319 / BCRC 17069 / CCUG 31568 / BM 3577 / RP62A): lacG, 6-phospho-beta-galactosidase (Q5HM41; by sequence model)
- Staphylococcus haemolyticus (strain JCSC1435): lacG, 6-phospho-beta-galactosidase (Q4L868; by sequence model)
- Streptococcus agalactiae serotype III (strain NEM316): lacG, 6-phospho-beta-galactosidase (Q8E4S2; by sequence model)
- Streptococcus equi subsp. zooepidemicus (strain H70): lacG, 6-phospho-beta-galactosidase (C0MDS5; by sequence model)
- Streptococcus equi subsp. zooepidemicus (strain MGCS10565): lacG, 6-phospho-beta-galactosidase (B4U1G6; by sequence model)
- Streptococcus gordonii (strain Challis / ATCC 35105 / BCRC 15272 / CH1 / DL1 / V288): lacG, 6-phospho-beta-galactosidase (Q9EV38; by sequence model)
- Streptococcus mutans serotype c (strain ATCC 700610 / UA159): lacG, 6-phospho-beta-galactosidase (P50978; by sequence model)
- Streptococcus pneumoniae (strain ATCC 700669 / Spain 23F-1): lacG, 6-phospho-beta-galactosidase (B8ZQ59; by sequence model)
- Streptococcus pneumoniae (strain ATCC BAA-255 / R6): lacG2, 6-phospho-beta-galactosidase 2 (Q8DPP6; by sequence model); lacG1, 6-phospho-beta-galactosidase 1 (Q8DQZ1; by sequence model)
- Streptococcus pneumoniae (strain JJA): lacG, 6-phospho-beta-galactosidase (C1CEE7; by sequence model)
- Streptococcus pneumoniae serotype 4 (strain ATCC BAA-334 / TIGR4): lacG2, 6-phospho-beta-galactosidase 2 (Q97QL9; by sequence model); lacG1, 6-phospho-beta-galactosidase 1 (Q97SA9; by sequence model)
- Streptococcus pyogenes serotype M1: lacG, 6-phospho-beta-galactosidase (Q99Y18; by sequence model)
- Streptococcus pyogenes serotype M12 (strain MGAS2096): lacG, 6-phospho-beta-galactosidase (Q1J9V2; by sequence model)
- Streptococcus pyogenes serotype M12 (strain MGAS9429): lacG, 6-phospho-beta-galactosidase (Q1JK01; by sequence model)
- Streptococcus pyogenes serotype M18 (strain MGAS8232): lacG, 6-phospho-beta-galactosidase (Q8NZE1; by sequence model)
- Streptococcus pyogenes serotype M2 (strain MGAS10270): lacG, 6-phospho-beta-galactosidase (Q1JEZ3; by sequence model)
- Streptococcus pyogenes serotype M28 (strain MGAS6180): lacG, 6-phospho-beta-galactosidase (Q48RC8; by sequence model)
- Streptococcus pyogenes serotype M3 (strain ATCC BAA-595 / MGAS315): lacG, 6-phospho-beta-galactosidase (P0DB40; by sequence model)
- Streptococcus pyogenes serotype M3 (strain SSI-1): lacG, 6-phospho-beta-galactosidase (P0DB41; by sequence model)
- Streptococcus pyogenes serotype M4 (strain MGAS10750): lacG, 6-phospho-beta-galactosidase (Q1J4Q7; by sequence model)
- Streptococcus pyogenes serotype M5 (strain Manfredo): lacG, 6-phospho-beta-galactosidase (A2RGE8; by sequence model)
- Streptococcus pyogenes serotype M6 (strain ATCC BAA-946 / MGAS10394): lacG, 6-phospho-beta-galactosidase (Q5X9Y7; by sequence model)
- Streptococcus sanguinis (strain SK36): lacG, 6-phospho-beta-galactosidase (A3CPH0; by sequence model)
- Streptococcus uberis (strain ATCC BAA-854 / 0140J): lacG, 6-phospho-beta-galactosidase (B9DU98; by sequence model)

Literature: PMID:12351228, PMID:5447434
